COQ6: pathway-derived functional interactions
Reactome functional interaction network. Organism: Homo sapiens.

- COQ6 acts on [activation, same complex] COQ3, COQ4, COQ5.
- COQ6 acts on and is acted on by [activation, same complex] COQ7, COQ9.
- COQ6 is acted on by [activation, same complex, same reaction] COQ8A, COQ8B.